Ortholog: galacturonokinase
KEGG ortholog K18677
Symbol: GALAK
EC: 2.7.1.44

Reactions catalysed
* ATP + D-Galacturonate <=> ADP + 1-Phospho-alpha-D-galacturonate (R01980)

Pathways
* Amino sugar and nucleotide sugar metabolism (map00520)
* Metabolic pathways (map01100)
* Biosynthesis of nucleotide sugars (map01250)

Functional classification
* Enzymes > 2. Transferases > 2.7  Transferring phosphorus-containing groups > 2.7.1  Phosphotransferases with an alcohol group as acceptor > 2.7.1.44  galacturonokinase

Genes in model organisms
* Arabidopsis thaliana (thale cress): GalAK
* Oryza sativa japonica (Japanese rice): 4336928

Cross-references
* GO: 0047912

References
* Yang T et al. Identification of galacturonic acid-1-phosphate kinase, a new member of the GHMP kinase superfamily in plants, and comparison with galactose-1-phosphate kinase. J Biol Chem 284:21526-35 (2009) doi:10.1074/jbc.M109.014761
